Organisms with evidence: Oryza sativa Japonica Group, Solanum habrochaites, Chrysosplenium americanum, Arabidopsis thaliana, Mesembryanthemum crystallinum, Glycine max, Solanum lycopersicum
Source: MetaCyc

Steps:
1. S-adenosyl-L-methionine + quercetin => H+ + isorhamnetin + S-adenosyl-L-homocysteine (EC 2.1.1.42)
   enzyme: quercetin 3'-O-methyltransferase [Oryza sativa], encoded by ROMT-15 (Os08g0498100); cofactors: Mg2+
   enzyme: quercetin 3'-O-methyltransferase, gene not recorded (protein flavonol 3'-O-methyltransferase)
   enzyme: quercetin 3'-O-methyltransferase [Solanum habrochaites], encoded by MOMT1 (F2YTN4)
   enzyme: quercetin 3'-O-methyltransferase, gene not recorded; inhibited by p-chloromercuribenzoate, Ni2+
   enzyme: quercetin 3'-O-methyltransferase [Chrysosplenium americanum], encoded by OMT2 (Q42653), OMT1
   enzyme: quercetin 3'-O-methyltransferase [Arabidopsis thaliana], encoded by CCoAOMT7 (At4g26220); cofactors: Mg2+
   enzyme: quercetin 3'-O-methyltransferase [Oryza sativa], encoded by ROMT-9 (Os08g0157500)
   enzyme: quercetin 3'-O-methyltransferase [Mesembryanthemum crystallinum], encoded by PFOMT (Q6YI95); activated by Co2+, Mg2+, Ca2+, Zn2+; inhibited by Cu2+
   enzyme: quercetin 3'-O-methyltransferase [Arabidopsis thaliana], encoded by OMT1
   enzyme: quercetin 3'-O-methyltransferase [Glycine max], encoded by SOMT-9 (SOMT-9)
2. S-adenosyl-L-methionine + isorhamnetin => 3,3'-dimethylquercetin + S-adenosyl-L-homocysteine (EC 2.1.1.-)
   enzyme: isorhamnetin 3-O-methyltransferase, gene not recorded (protein flavonol 3-O-methyltransferase)
   enzyme: 3'-methylquercetin 3-O-methyltransferase [Solanum lycopersicum], encoded by MOMT3
   enzyme: 3'-methylquercetin 3-O-methyltransferase [Solanum habrochaites], encoded by MOMT3
3. S-adenosyl-L-methionine + quercetin => H+ + S-adenosyl-L-homocysteine + 3-O-methylquercetin (EC 2.1.1.76)
   enzyme: quercetin 3-O-methyltransferase, gene not recorded (protein flavonol 3-O-methyltransferase)
   enzyme: quercetin 3-O-methyltransferase, gene not recorded; inhibited by S-adenosyl-L-homocysteine (uncompetitive), 3-O-methylquercetin (noncompetitive), N-ethylmaleimide, p-chloromercuribenzoate
   enzyme: quercetin 3-O-methyltransferase [Solanum lycopersicum], encoded by MOMT3
   enzyme: quercetin 3-O-methyltransferase [Solanum habrochaites], encoded by MOMT3
4. S-adenosyl-L-methionine + 3-O-methylquercetin => 3,3'-dimethylquercetin + S-adenosyl-L-homocysteine (EC 2.1.1.-)
   enzyme: 3-methylquercetin 3'-O-methyltransferase [Solanum habrochaites], encoded by MOMT1 (F2YTN4)
5. S-adenosyl-L-methionine + quercetin => rhamnetin + S-adenosyl-L-homocysteine (EC 2.1.1.-)
   enzyme: quercetin 7-O-methyltransferase [Solanum habrochaites], encoded by MOMT2 (F2YTN5)
   enzyme: quercetin 7-O-methyltransferase, gene not recorded (protein flavonol 7-O-methyltransferase)
6. S-adenosyl-L-methionine + rhamnetin => 7,3'-dimethylquercetin + S-adenosyl-L-homocysteine + H+ (EC 2.1.1.-)
   enzyme: rhamnetin 3'-O-methyltransferase [Solanum habrochaites], encoded by MOMT1 (F2YTN4)
7. S-adenosyl-L-methionine + rhamnetin => 7,4'-dimethylquercetin + S-adenosyl-L-homocysteine + H+ (EC 2.1.1.-)
   enzyme: rhamnetin 4'-O-methyltransferase [Solanum habrochaites], encoded by MOMT2 (F2YTN5)
   follows step 5
8. S-adenosyl-L-methionine + rhamnetin => 3,7-dimethylquercetin + S-adenosyl-L-homocysteine + H+ (EC 2.1.1.-)
   enzyme: rhamnetin 3-O-methyltransferase, gene not recorded (protein flavonol 3-O-methyltransferase)
   enzyme: rhamnetin 3-O-methyltransferase [Solanum lycopersicum], encoded by MOMT3
   enzyme: rhamnetin 3-O-methyltransferase [Solanum habrochaites], encoded by MOMT3
   follows step 5
9. S-adenosyl-L-methionine + 3-O-methylquercetin => S-adenosyl-L-homocysteine + 3,7-dimethylquercetin (EC 2.1.1.82)
   enzyme: 3-methylquercetin 7-O-methyltransferase [Solanum habrochaites], encoded by MOMT2 (F2YTN5)
   enzyme: 3-O-methylquercetin 7-O-methyltransferase, gene not recorded; inhibited by Zn2+, Cu2+, Co2+, Ca2+, N-ethylmaleimide, S-adenosyl-L-homocysteine (noncompetitive), 3,7-dimethylquercetin (noncompetitive), p-chloromercuribenzoate
   follows step 3

Genes (10): ROMT-15, MOMT1, OMT2, CCoAOMT7, ROMT-9, PFOMT, OMT1, SOMT-9, MOMT3, MOMT2

This is the pathway polymethylated quercetin biosynthesis

Identifier: PWY-7161
Pathway class: Flavone Biosynthesis
Linked pathways: quercetin -> flavonol biosynthesis
Expected taxonomic range: Gunneridae
Expected taxonomic range: Gunneridae
